Organism: Prochlorococcus marinus subsp. pastoris (strain CCMP1986 / NIES-2087 / MED4)

Sub-pathway: heme O from protoheme
Step 1 of 1: Protoheme IX farnesyltransferase, gene ctaB (PMM0448), UniProt Q7V2M7, EC 2.5.1.141
  heme b + (2E,6E)-farnesyl diphosphate + H2O = Fe(II)-heme o + diphosphate [RHEA:28070]
  Location: Cell inner membrane; Multi-pass membrane protein
  Evidence for the pathway: by sequence model

Pathway: heme O biosynthesis (porphyrin-containing compound metabolism) in Prochlorococcus marinus subsp. pastoris (strain CCMP1986 / NIES-2087 / MED4).
